Pathway figure: Cell cycle pathway(red, up-regulated)
Paper: Driver pattern identification over the gene co-expression of drug response in ovarian cancer by integrating high throughput genomics data. Xinguo Lu, et al. Sci Rep. 2017;7:16188. PMC5700962, F12
Text mining of the figure suggests these Homo sapiens genes: SMC3, SMAD4, MDM2, SKP2, BUB3, BUB1, CDC20, PCNA, CDK7, CDK2, MYT1, CCL4, E2F1, E2F4, CD7, DBF4

Caption: Cell cycle pathway(red, up-regulated). GADD45B and MYC are enriched in this pathway.
